Pathway: lipoprotein biosynthesis (signal peptide cleavage)
Organism: Bacillus cytotoxicus (strain DSM 22905 / CIP 110041 / 391-98 / NVH 391-98)

Class: Protein modification

Member: Lipoprotein signal peptidase, gene lspA (Bcer98_2542), UniProt A7GRL8, EC 3.4.23.36
  Release of signal peptides from bacterial membrane prolipoproteins. Hydrolyzes -Xaa-Yaa-Zaa-|-(S,diacylglyceryl)Cys-, in which Xaa is hydrophobic (preferably Leu), and Yaa (Ala or Ser) and Zaa (Gly or Ala) have small, neutral side chains.
  Location: Cell membrane; Multi-pass membrane protein
  Evidence for the pathway: by sequence model
